METs promote tumor development
Macrophage Extracellular Traps in Immunity and Cancer. Junyao Li, et al. Adv Sci (Weinh). 2026 Jun;13(35). PMC13292171, F4

METs promote tumor development. Multiple cytokines within the tumor microenvironment stimulate TAMs to release METs. The TGF‐β/Smad pathway activated by METs induces the transformation of quiescent cancer cells into cells exhibiting a migratory and invasive phenotype, thereby enhancing their metastatic potential. METs secrete proteases, including MMPs and cathepsins, which degrade the ECM and basement membrane. This degradation creates pathways for tumor cells to invade surrounding tissues and enter blood vessels. Furthermore, METs promote angiogenesis by either upregulating the transcription and expression of VEGF through the activation of inflammatory pathways or by releasing ECM‐bound VEGF via MMPs. This angiogenesis supplies oxygen and nutrients to the tumor, supporting its rapid growth and metastasis. Additionally, factors released by METs, such as IL‐10, modulate T cell activity to induce an immunosuppressive state, thereby facilitating tumor immune evasion. Created in https://BioRender.com

Possible Homo sapiens genes, matched automatically to the figure's text: IL10, TGFB1, TGFB2, TGFB3, ETV3, ITK, SLC22A3, MMP1, MMP2, MMP3, MMP7, MMP8, MMP9, MMP10, MMP11, MMP12, MMP13, MMP14, MMP15, MMP16, MMP17, MMP19, MMP20, MMP21, MMP23B, MMP24, MMP25, MMP26, MMP27, MMP28, NFKB1, VEGFA, VEGFB, VEGFC, VEGFD, PGF
